Cadmium Chloride (part 13 of 32)
Mus musculus, Comparative Toxicogenomics Database, MeSH D019256

- [Cadmium Chloride results in increased abundance of Cadmium] which results in increased expression of IRAG2 mRNA (PMID 37236586)
- [Methylnitronitrosoguanidine co-treated with Cadmium Chloride] results in decreased expression of IRAK1 mRNA (PMID 19840844)
- [Tetradecanoylphorbol Acetate co-treated with [Cadmium Chloride results in increased abundance of Cadmium]] affects the expression of IRAK3 mRNA (PMID 31904401)
- [Cadmium Chloride results in increased abundance of Cadmium] which results in increased expression of IRF2BP1 mRNA (PMID 37236586)
- [Cadmium Chloride results in increased abundance of Cadmium] which results in decreased expression of IRF2BP2 mRNA (PMID 37236586)
- [Cadmium Chloride results in increased abundance of Cadmium] which results in increased expression of IRF9 mRNA (PMID 37236586)
- [Cadmium Chloride results in increased abundance of Cadmium] which results in decreased expression of IRGM1 mRNA (PMID 37325564)
- [Cadmium Chloride results in increased abundance of Cadmium] which results in increased expression of IRGM1 mRNA (PMID 37236586)
- [Cadmium Chloride results in increased abundance of Cadmium] which results in increased expression of IRGM2 mRNA (PMID 37236586)
- [Cadmium Chloride co-treated with methylmercuric chloride] results in decreased expression of IRS1 mRNA (PMID 27814245)
- [Cadmium Chloride co-treated with methylmercuric chloride] results in increased phosphorylation of IRS1 protein (PMID 27814245, 30629257)
- [Cadmium Chloride results in increased abundance of Cadmium] which results in decreased expression of IRS1 mRNA (PMID 37236586)
- [Cadmium Chloride results in increased abundance of Cadmium] which results in increased expression of IRS1 mRNA (PMID 38382403)
- [Cadmium Chloride results in increased abundance of Cadmium] which results in decreased expression of IRS2 mRNA (PMID 37236586)
- [Cadmium Chloride results in increased abundance of Cadmium] which results in increased expression of IRS2 mRNA (PMID 38382403)
- [Cadmium Chloride results in increased abundance of Cadmium] which results in increased expression of IRX6 mRNA (PMID 28111341)
- [Tetradecanoylphorbol Acetate co-treated with [Cadmium Chloride results in increased abundance of Cadmium]] affects the expression of ISG15 mRNA (PMID 31904401)
- [Cadmium Chloride results in increased abundance of Cadmium] which results in increased expression of ISOC1 mRNA (PMID 37236586)
- [Cadmium Chloride results in increased abundance of Cadmium] which results in increased oxidation of ISOC2A protein (PMID 30529385)
- [Cadmium Chloride results in increased abundance of Cadmium] which results in increased expression of ISPD mRNA (PMID 37325564)
- [Cadmium Chloride results in increased abundance of Cadmium] which results in decreased expression of IST1 mRNA (PMID 37236586)
- [Cadmium Chloride results in increased abundance of Cadmium] which results in increased expression of ITCH mRNA (PMID 37236586)
- [Cadmium Chloride results in increased abundance of Cadmium] which results in increased expression of ITGA3 mRNA (PMID 28111341)
- [Cadmium Chloride results in increased abundance of Cadmium] which results in decreased expression of ITGA5 mRNA (PMID 37236586)
- [Cadmium Chloride results in increased abundance of Cadmium] which results in increased expression of ITGA9 mRNA (PMID 37236586)
- [Cadmium Chloride results in increased abundance of Cadmium] which results in increased expression of ITGB2L mRNA (PMID 37236586)
- [Cadmium Chloride results in increased abundance of Cadmium] which results in decreased expression of ITGB8 mRNA (PMID 37236586)
- [Cadmium Chloride results in increased abundance of Cadmium] which results in decreased expression of ITIH3 mRNA (PMID 37236586)
- [Cadmium Chloride results in increased abundance of Cadmium] which results in decreased expression of ITIH5 mRNA (PMID 37236586)
- [Cadmium Chloride results in increased abundance of Cadmium] which results in increased expression of ITPA mRNA (PMID 37325564)
- 1,2-bis(2-aminophenoxy)ethane N,N,N',N'-tetraacetic acid acetoxymethyl ester inhibits the reaction [Cadmium Chloride results in increased phosphorylation of ITPR1 protein] (PMID 36731763)
- [Cadmium Chloride results in increased abundance of Cadmium] which results in decreased expression of ITPR2 mRNA (PMID 37325564)
- [Cadmium Chloride results in increased abundance of Cadmium] which results in increased expression of ITPRIPL1 mRNA (PMID 28111341)
- [Cadmium Chloride results in increased abundance of Cadmium] which results in decreased expression of ITSN1 mRNA (PMID 37236586)
- [Cadmium Chloride results in increased abundance of Cadmium] which results in decreased expression of ITSN2 mRNA (PMID 37236586)
- [Cadmium Chloride results in increased abundance of Cadmium] which results in increased expression of IVD mRNA (PMID 37236586)
- [Cadmium Chloride results in increased abundance of Cadmium] which results in increased expression of IVNS1ABP mRNA (PMID 28111341)
- [Cadmium Chloride results in increased abundance of Cadmium] which results in decreased expression of IWS1 mRNA (PMID 37236586)
- [Cadmium Chloride results in increased abundance of Cadmium] which results in increased expression of IZUMO4 mRNA (PMID 37236586)
- [Cadmium Chloride results in increased abundance of Cadmium] which results in decreased expression of JADE1 mRNA (PMID 28111341)
- [Cadmium Chloride results in increased abundance of Cadmium] which results in increased expression of JADE1 mRNA (PMID 37236586)
- [Cadmium Chloride results in increased abundance of Cadmium] which results in increased expression of JADE3 mRNA (PMID 37236586)
- [Cadmium Chloride results in increased abundance of Cadmium] which results in decreased expression of JAG1 mRNA (PMID 37236586)
- [Cadmium Chloride results in increased abundance of Cadmium] which results in decreased expression of JAK3 mRNA (PMID 37325564)
- [Cadmium Chloride results in increased abundance of Cadmium] which results in decreased expression of JAM2 mRNA (PMID 28111341)
- [Cadmium Chloride results in increased abundance of Cadmium] which results in decreased expression of JCHAIN mRNA (PMID 37236586)
- [Cadmium Chloride results in increased abundance of Cadmium] which affects the expression of JMJD4 mRNA (PMID 28111341)
- [Cadmium Chloride results in increased abundance of Cadmium] which results in increased expression of JMJD4 mRNA (PMID 37236586)
- [Methylnitronitrosoguanidine co-treated with Cadmium Chloride] results in increased expression of JMJD6 mRNA (PMID 19840844)
- [Methylnitronitrosoguanidine co-treated with Cadmium Chloride] results in increased expression of JPT1 mRNA (PMID 19840844)
- [Cadmium Chloride results in increased abundance of Cadmium] which results in increased expression of JRKL mRNA (PMID 37236586)
- 1,2-bis(2-aminophenoxy)ethane N,N,N',N'-tetraacetic acid acetoxymethyl ester inhibits the reaction [Cadmium Chloride results in increased expression of JUN mRNA] (PMID 11353138)
- 2-(2-amino-3-methoxyphenyl)-4H-1-benzopyran-4-one inhibits the reaction [Cadmium Chloride results in increased expression of JUN mRNA] (PMID 11353138)
- Acetylcysteine inhibits the reaction [[Cadmium Chloride results in increased abundance of Cadmium] which results in increased expression of JUN mRNA] (PMID 30796935)
- Acetylcysteine inhibits the reaction [[Cadmium Chloride results in increased abundance of Cadmium] which results in increased expression of JUN protein] (PMID 30796935)
- [Cadmium Chloride results in increased abundance of Cadmium] which results in decreased expression of and results in increased phosphorylation of JUN protein (PMID 26408417)
- [Cadmium Chloride results in increased abundance of Cadmium] which results in decreased expression of JUN mRNA (PMID 37236586)
- [Cadmium Chloride results in increased abundance of Cadmium] which results in increased expression of JUN mRNA (PMID 30796935)
- [Cadmium Chloride results in increased abundance of Cadmium] which results in increased expression of JUN protein (PMID 30796935)
- Cadmium Chloride results in increased phosphorylation of and results in increased expression of JUN protein (PMID 15081267)
- Dactinomycin inhibits the reaction [Cadmium Chloride results in increased expression of JUN mRNA] (PMID 11353138)
- LL Z1640-2 inhibits the reaction [Cadmium Chloride results in increased phosphorylation of and results in increased expression of JUN protein] (PMID 15081267)
- Ro 31-8220 inhibits the reaction [Cadmium Chloride results in increased expression of JUN mRNA] (PMID 11353138)
- [Cadmium Chloride results in increased abundance of Cadmium] which results in decreased expression of JUNB mRNA (PMID 37325564)
- [Cadmium Chloride results in increased abundance of Cadmium] which results in decreased expression of JUND mRNA (PMID 37236586)
- MT3 affects the reaction [Cadmium Chloride affects the expression of JUND mRNA] (PMID 20371981)
- [Cadmium Chloride results in increased abundance of Cadmium] which results in increased expression of KALRN mRNA (PMID 37236586)
- [Cadmium Chloride results in increased abundance of Cadmium] which results in decreased expression of KANK3 mRNA (PMID 37325564)
- [Cadmium Chloride results in increased abundance of Cadmium] which results in decreased expression of KANSL1L mRNA (PMID 37236586)
- [Cadmium Chloride results in increased abundance of Cadmium] which results in increased expression of KANSL2 mRNA (PMID 28111341, 37236586)
- [Cadmium Chloride results in increased abundance of Cadmium] which affects the expression of KANSL3 mRNA (PMID 28111341)
- [Cadmium Chloride results in increased abundance of Cadmium] which results in decreased expression of KAT2A mRNA (PMID 37236586)
- [Cadmium Chloride results in increased abundance of Cadmium] which affects the expression of KAT6B mRNA (PMID 28111341)
- [Cadmium Chloride results in increased abundance of Cadmium] which results in decreased expression of KBTBD11 mRNA (PMID 37325564)
- [Cadmium Chloride results in increased abundance of Cadmium] which results in increased expression of KBTBD11 mRNA (PMID 37236586)
- [Cadmium Chloride results in increased abundance of Cadmium] which results in increased expression of KBTBD6 mRNA (PMID 28111341)
- [Cadmium Chloride results in increased abundance of Cadmium] which results in increased expression of KCNAB1 mRNA (PMID 37236586)
- [Cadmium Chloride results in increased abundance of Cadmium] which results in increased expression of KCNB1 mRNA (PMID 37236586)
- [Cadmium Chloride results in increased abundance of Cadmium] which results in decreased expression of KCNE4 mRNA (PMID 37325564)
- [Cadmium Chloride results in increased abundance of Cadmium] which results in decreased expression of KCNIP4 mRNA (PMID 37236586)
- [Cadmium Chloride results in increased abundance of Cadmium] which results in decreased expression of KCNK1 mRNA (PMID 37236586)
- [Cadmium Chloride results in increased abundance of Cadmium] which results in increased expression of KCNK12 mRNA (PMID 37325564)
- [Cadmium Chloride results in increased abundance of Cadmium] which results in decreased expression of KCNK3 mRNA (PMID 37325564)
- [Cadmium Chloride results in increased abundance of Cadmium] which results in decreased expression of KCNK5 mRNA (PMID 37325564)
- [Cadmium Chloride results in increased abundance of Cadmium] which results in increased expression of KCNK5 mRNA (PMID 37236586)
- [Cadmium Chloride results in increased abundance of Cadmium] which results in decreased expression of KCNQ5 mRNA (PMID 37325564)
- [Cadmium Chloride results in increased abundance of Cadmium] which results in decreased expression of KCTD12 mRNA (PMID 37236586)
- [Cadmium Chloride results in increased abundance of Cadmium] which results in increased expression of KCTD18 mRNA (PMID 37236586)
- [Cadmium Chloride results in increased abundance of Cadmium] which results in decreased expression of KCTD20 mRNA (PMID 37236586)
- [Cadmium Chloride results in increased abundance of Cadmium] which affects the expression of KCTD9 mRNA (PMID 37236586)
- [Cadmium Chloride results in increased abundance of Cadmium] which results in increased expression of KCTD9 mRNA (PMID 28111341)
- [Cadmium Chloride results in increased abundance of Cadmium] which results in decreased expression of KDM1A mRNA (PMID 37236586)
- [Cadmium Chloride results in increased abundance of Cadmium] which results in decreased expression of KDM2B mRNA (PMID 37236586)
- [Cadmium Chloride results in increased abundance of Cadmium] which results in decreased expression of KDM3A mRNA (PMID 28111341)
- [Cadmium Chloride results in increased abundance of Cadmium] which affects the expression of KDM5A mRNA (PMID 37236586)
- [Cadmium Chloride results in increased abundance of Cadmium] which results in decreased expression of KDM6A mRNA (PMID 37236586)
- [Cadmium Chloride results in increased abundance of Cadmium] which results in decreased expression of KDM6B mRNA (PMID 37325564)
- Cadmium Chloride affects the reaction [NFE2L2 protein binds to KEAP1 protein] (PMID 18512965)
- [Cadmium Chloride affects the reaction [NFE2L2 protein binds to KEAP1 protein]] affects the localization of [NFE2L2 protein binds to KEAP1 protein] (PMID 18512965)
- Cadmium Chloride inhibits the reaction [2-tert-butylhydroquinone promotes the reaction [NFE2L2 protein binds to KEAP1 protein]] (PMID 18512965)
- Cadmium Chloride inhibits the reaction [KEAP1 gene mutant form results in increased expression of NFE2L2 protein] (PMID 26827822)
- Cadmium Chloride promotes the reaction [KEAP1 protein binds to KEAP1 protein] (PMID 30261176)
- [Cadmium Chloride results in increased abundance of Cadmium] which results in increased expression of KEAP1 mRNA (PMID 28111341, 37236586)
- KEAP1 gene mutant form promotes the reaction [Cadmium Chloride results in increased expression of NFE2L2 protein] (PMID 26827822)
- MT3 affects the reaction [Cadmium Chloride affects the expression of KEG1 mRNA] (PMID 20371981)
- [Cadmium Chloride results in increased abundance of Cadmium] which results in decreased expression of KHDRBS1 mRNA (PMID 37236586)
- [Cadmium Chloride results in increased abundance of Cadmium] which results in increased expression of KHK mRNA (PMID 37236586)
- [Cadmium Chloride results in increased abundance of Cadmium] which results in decreased expression of KHNYN mRNA (PMID 37325564)
- [Cadmium Chloride results in increased abundance of Cadmium] which results in decreased expression of KIF11 mRNA (PMID 37236586)
- [Cadmium Chloride results in increased abundance of Cadmium] which results in decreased expression of KIF1C mRNA (PMID 37236586)
- [Cadmium Chloride results in increased abundance of Cadmium] which affects the expression of KIF20A mRNA (PMID 28111341)
- [Cadmium Chloride results in increased abundance of Cadmium] which results in increased expression of KIF21B mRNA (PMID 28111341)
- [Cadmium Chloride results in increased abundance of Cadmium] which results in increased expression of KIF26A mRNA (PMID 37236586)
- [Cadmium Chloride results in increased abundance of Cadmium] which results in decreased expression of KIF2A mRNA (PMID 37236586)
- [Cadmium Chloride results in increased abundance of Cadmium] which results in decreased expression of KIF5B mRNA (PMID 37236586)
- [Cadmium Chloride results in increased abundance of Cadmium] which results in increased expression of KIF5C mRNA (PMID 28111341)
- [Cadmium Chloride results in increased abundance of Cadmium] which results in decreased expression of KIFC2 mRNA (PMID 37325564)
- [Cadmium Chloride results in increased abundance of Cadmium] which results in decreased expression of KIRREL3 mRNA (PMID 37325564)
- cyanidin-3-O-beta-glucopyranoside inhibits the reaction [Cadmium Chloride results in increased expression of KISS1 mRNA] (PMID 31014900)
- [Cadmium Chloride results in increased abundance of Cadmium] which results in increased expression of KISS1R mRNA (PMID 37236586)
- [Cadmium Chloride results in increased abundance of Cadmium] which results in increased expression of KIT mRNA (PMID 37236586)
- [Cadmium Chloride results in increased abundance of Cadmium] which affects the splicing of KITL mRNA (PMID 28892167)
- [Cadmium Chloride results in increased abundance of Cadmium] which results in decreased expression of KLC4 mRNA (PMID 37325564)
- [Cadmium Chloride results in increased abundance of Cadmium] which results in increased expression of KLF10 mRNA (PMID 37236586)
- [Cadmium Chloride results in increased abundance of Cadmium] which affects the expression of KLF15 mRNA (PMID 37236586)
- [Cadmium Chloride results in increased abundance of Cadmium] which results in increased expression of KLF15 mRNA (PMID 37236586)
- [Cadmium Chloride results in increased abundance of Cadmium] which results in decreased expression of KLF3 mRNA (PMID 37236586)
- [Cadmium Chloride results in increased abundance of Cadmium] which results in decreased expression of KLF6 mRNA (PMID 37236586)
- [Cadmium Chloride results in increased abundance of Cadmium] which results in increased expression of KLF9 mRNA (PMID 37325564)
- [Cadmium Chloride results in increased abundance of Cadmium] which results in decreased expression of KLHDC10 mRNA (PMID 37236586)
- [Cadmium Chloride results in increased abundance of Cadmium] which results in decreased expression of KLHDC4 mRNA (PMID 37325564)
- [Cadmium Chloride results in increased abundance of Cadmium] which results in increased expression of KLHDC4 mRNA (PMID 37236586)
- [Cadmium Chloride results in increased abundance of Cadmium] which results in increased expression of KLHDC7A mRNA (PMID 37236586)
- [Cadmium Chloride results in increased abundance of Cadmium] which results in decreased expression of KLHL11 mRNA (PMID 37236586)
- [Cadmium Chloride results in increased abundance of Cadmium] which results in decreased expression of KLHL14 mRNA (PMID 28111341)
- [Cadmium Chloride results in increased abundance of Cadmium] which results in increased expression of KLHL17 mRNA (PMID 37236586)
- [Cadmium Chloride results in increased abundance of Cadmium] which results in decreased expression of KLHL2 mRNA (PMID 37236586)
- [Cadmium Chloride results in increased abundance of Cadmium] which results in decreased expression of KLHL23 mRNA (PMID 28111341)
- [Cadmium Chloride results in increased abundance of Cadmium] which results in increased expression of KLHL24 mRNA (PMID 37236586)
- [Cadmium Chloride results in increased abundance of Cadmium] which results in increased expression of KLHL34 mRNA (PMID 28111341)
- [Cadmium Chloride results in increased abundance of Cadmium] which results in increased expression of KLHL4 mRNA (PMID 37236586)
- [Cadmium Chloride results in increased abundance of Cadmium] which results in increased expression of KLHL42 mRNA (PMID 37236586)
- [Cadmium Chloride results in increased abundance of Cadmium] which results in decreased expression of KLHL7 mRNA (PMID 37236586)
- [Cadmium Chloride results in increased abundance of Cadmium] which results in increased expression of KLHL7 mRNA (PMID 37325564)
- [Cadmium Chloride results in increased abundance of Cadmium] which results in decreased expression of KLRA2 mRNA (PMID 37236586)
- [Cadmium Chloride results in increased abundance of Cadmium] which results in decreased expression of KMT2A mRNA (PMID 37325564)
- [Cadmium Chloride results in increased abundance of Cadmium] which results in decreased expression of KMT2C mRNA (PMID 37325564)
- [Cadmium Chloride results in increased abundance of Cadmium] which results in decreased expression of KMT2D mRNA (PMID 37325564)
- [Cadmium Chloride results in increased abundance of Cadmium] which results in increased expression of KMT5C mRNA (PMID 37236586)
- [Cadmium Chloride results in increased abundance of Cadmium] which results in decreased expression of KNOP1 mRNA (PMID 37236586)
- [Cadmium Chloride results in increased abundance of Cadmium] which results in increased expression of KNOP1 mRNA (PMID 28111341)
- [Cadmium Chloride results in increased abundance of Cadmium] which results in decreased expression of KPNA1 mRNA (PMID 37236586)
- [Cadmium Chloride results in increased abundance of Cadmium] which results in decreased expression of KPNA2 mRNA (PMID 37236586)
- [Cadmium Chloride results in increased abundance of Cadmium] which results in decreased expression of KPNA4 mRNA (PMID 37236586)
- [Cadmium Chloride results in increased abundance of Cadmium] which results in decreased expression of KPNB1 mRNA (PMID 37236586)
- [Cadmium Chloride results in increased abundance of Cadmium] which results in decreased expression of KRAS mRNA (PMID 37236586)
- [Cadmium Chloride results in increased abundance of Cadmium] which results in decreased expression of KRBA1 mRNA (PMID 28111341)
- [Cadmium Chloride results in increased abundance of Cadmium] which affects the expression of KRIT1 mRNA (PMID 28111341)
- [Cadmium Chloride results in increased abundance of Cadmium] which results in increased expression of KRT23 mRNA (PMID 37236586)
- [Cadmium Chloride results in increased abundance of Cadmium] which results in decreased expression of KRT25 mRNA (PMID 37325564)
- [Cadmium Chloride results in increased abundance of Cadmium] which results in increased expression of KRT8 mRNA (PMID 37236586)
- [Cadmium Chloride results in increased abundance of Cadmium] which results in increased expression of KRTAP10-20 mRNA (PMID 28111341)
- [Cadmium Chloride results in increased abundance of Cadmium] which results in decreased expression of KSR2 mRNA (PMID 37236586)
- [Cadmium Chloride results in increased abundance of Cadmium] which results in decreased expression of KTN1 mRNA (PMID 37236586)
- [Cadmium Chloride results in increased abundance of Cadmium] which results in increased expression of KXD1 mRNA (PMID 37236586)
- [Cadmium Chloride results in increased abundance of Cadmium] which results in decreased expression of KYNU mRNA (PMID 37236586)
- [Cadmium Chloride results in increased abundance of Cadmium] which results in increased expression of L1CAM mRNA (PMID 36114956)
- [Cadmium Chloride results in increased abundance of Cadmium] which results in decreased expression of L3HYPDH mRNA (PMID 37236586)
- [Cadmium Chloride results in increased abundance of Cadmium] which results in increased expression of LAD1 mRNA (PMID 37325564)
- [Cadmium Chloride results in increased abundance of Cadmium] which results in increased expression of LAMA1 mRNA (PMID 37236586)
- [Cadmium Chloride results in increased abundance of Cadmium] which results in increased expression of LAMA5 mRNA (PMID 37236586)
- [Cadmium Chloride results in increased abundance of Cadmium] which results in decreased expression of LAMB3 mRNA (PMID 37325564)
- [Cadmium Chloride results in increased abundance of Cadmium] which results in increased expression of LAMP2 protein (PMID 31862506)
- [Cadmium Chloride results in increased abundance of Cadmium] which results in increased expression of LAMTOR1 mRNA (PMID 37236586)
- [Cadmium Chloride results in increased abundance of Cadmium] which results in increased expression of LAMTOR4 mRNA (PMID 37236586)
- [Cadmium Chloride results in increased abundance of Cadmium] which results in decreased expression of LANCL2 mRNA (PMID 28111341)
- [Cadmium Chloride results in increased abundance of Cadmium] which results in increased expression of LARP1 mRNA (PMID 28111341)
- [Cadmium Chloride results in increased abundance of Cadmium] which results in decreased expression of LARS2 mRNA (PMID 37236586)
- [Cadmium Chloride results in increased abundance of Cadmium] which results in decreased expression of LATS1 mRNA (PMID 37236586)
- [Cadmium Chloride results in increased abundance of Cadmium] which results in increased expression of LBH mRNA (PMID 37236586)
- [Cadmium Chloride results in increased abundance of Cadmium] which results in increased expression of LBP mRNA (PMID 37325564)
- MT3 affects the reaction [Cadmium Chloride affects the expression of LCE1M mRNA] (PMID 20371981)
- [Cadmium Chloride results in increased abundance of Cadmium] which results in decreased expression of LCMT2 mRNA (PMID 37236586)
- [Cadmium Chloride results in increased abundance of Cadmium] which results in increased expression of LCORL mRNA (PMID 37236586)
- [Cadmium Chloride results in increased abundance of Cadmium] which results in increased expression of LDB2 mRNA (PMID 37236586)
- Melatonin inhibits the reaction [Cadmium Chloride results in increased expression of LDH protein] (PMID 35844137)
- [Cadmium Chloride results in increased abundance of Cadmium] which results in increased expression of LDHA mRNA (PMID 32917723)
- [Cadmium Chloride results in increased abundance of Cadmium] which results in increased expression of LDHA protein (PMID 34481905)
- [Cadmium Chloride results in increased abundance of Cadmium] which results in decreased expression of LDLR mRNA (PMID 32935165)
- [Cadmium Chloride results in increased abundance of Cadmium] which results in decreased expression of LDLR protein (PMID 32935165)
- [Cadmium Chloride results in increased abundance of Cadmium] which results in decreased expression of LDLRAD3 mRNA (PMID 37325564)
- [Cadmium Chloride results in increased abundance of Cadmium] which results in increased expression of LDLRAD4 mRNA (PMID 37236586)
- [Cadmium Chloride results in increased abundance of Cadmium] which results in decreased expression of LEF1 mRNA (PMID 28111341)
- [Cadmium Chloride results in increased abundance of Cadmium] which results in decreased expression of LENG8 mRNA (PMID 37325564)
- [Cadmium Chloride results in increased abundance of Cadmium] which results in decreased expression of LEO1 mRNA (PMID 37236586)
- [Cadmium Chloride co-treated with methylmercuric chloride] results in increased expression of LEP protein (PMID 27814245)
- [MT1 gene mutant form results in increased susceptibility to Cadmium Chloride] which affects the expression of LEP mRNA (PMID 23921151)
- MT1 protein affects the reaction [Cadmium Chloride results in decreased expression of LEP protein] (PMID 23921151)
- [MT2 gene mutant form results in increased susceptibility to Cadmium Chloride] which affects the expression of LEP mRNA (PMID 23921151)
- MT2 protein affects the reaction [Cadmium Chloride results in decreased expression of LEP protein] (PMID 23921151)
- [Cadmium Chloride results in increased abundance of Cadmium] which results in increased expression of LEPR mRNA (PMID 37325564)
- [Cadmium Chloride results in increased abundance of Cadmium] which results in decreased expression of LEPROTL1 mRNA (PMID 37236586)
- [Cadmium Chloride results in increased abundance of Cadmium] which results in increased expression of LFNG mRNA (PMID 37236586)
- [Cadmium Chloride results in increased abundance of Cadmium] which results in increased expression of LGALS9 mRNA (PMID 37236586)
- [Cadmium Chloride results in increased abundance of Cadmium] which results in decreased expression of LGALSL mRNA (PMID 37236586)
- [[Cadmium Chloride results in increased abundance of Cadmium] which co-treated with TNFSF11 protein] results in decreased expression of LGR4 mRNA (PMID 35772369)
- [[Cadmium Chloride results in increased abundance of Cadmium] which co-treated with TNFSF11 protein] results in decreased expression of LGR4 protein (PMID 35772369)
- [Cadmium Chloride results in increased abundance of Cadmium] which results in decreased expression of LGR4 mRNA (PMID 35772369)
- [Cadmium Chloride results in increased abundance of Cadmium] which results in decreased expression of LGR4 protein (PMID 35772369)
- [Cadmium Chloride results in increased abundance of Cadmium] which results in increased expression of LHB protein (PMID 28119612)
- [cyanidin-3-O-beta-glucopyranoside co-treated with Cadmium Chloride] results in increased secretion of LHB protein (PMID 31014900)
- Polydeoxyribonucleotides inhibits the reaction [[Cadmium Chloride results in increased abundance of Cadmium] which results in increased expression of LHB protein] (PMID 28119612)
- [Cadmium Chloride results in increased abundance of Cadmium] which results in increased expression of LHX2 mRNA (PMID 28111341)
- [Cadmium Chloride results in increased abundance of Cadmium] which results in increased expression of LHX6 mRNA (PMID 37236586)
- [Cadmium Chloride results in increased abundance of Cadmium] which results in decreased expression of LIFR mRNA (PMID 37236586)
- [Cadmium Chloride results in increased abundance of Cadmium] which results in increased expression of LIG1 mRNA (PMID 37236586)
- [Cadmium Chloride results in increased abundance of Cadmium] which affects the expression of LIG3 mRNA (PMID 28111341)
- [Cadmium Chloride results in increased abundance of Cadmium] which results in decreased expression of LILRA6 mRNA (PMID 37236586)
- [Cadmium Chloride results in increased abundance of Cadmium] which results in increased expression of LIMD2 mRNA (PMID 37325564)
- [Cadmium Chloride results in increased abundance of Cadmium] which results in increased expression of LINGO1 mRNA (PMID 37325564)
- [Cadmium Chloride results in increased abundance of Cadmium] which results in decreased expression of LIPC mRNA (PMID 37236586)
